# macitentan
Type: synthetic organic, approved drug

Targets:
ETA receptor [EDNRA] (antagonist, selective; pIC50 9.3; human; PMID 22862294)
ETB receptor [EDNRB] (antagonist; pIC50 6.4; human; PMID 22862294)